Reaction catalysed:
- leukotriene E4 + NADPH + O2 + H(+) = 20-hydroxy-leukotriene E4 + NADP(+) + H2O
Rhea reactions: leukotriene E4 + NADPH + O2 + H(+) = 20-hydroxy-leukotriene E4 + NADP(+) + H2O (RHEA:24120)

This is EC 1.14.13.34, leukotriene-E4 20-monooxygenase.
Other names: leukotriene-E4 omega-hydroxylase
Class: Oxidoreductases (EC 1.-.-.-) > Acting on paired donors, with incorporation or reduction of molecular oxygen. The oxygen incorporated need not be derived from O2 (EC 1.14.-.-) > With NADH or NADPH as one donor, and incorporation of one atom of oxygen (EC 1.14.13.-)
Comments:
- Also acts on N-acetyl-leukotriene E4, more slowly.
- Not identical with EC 1.14.13.30.
